Regulon: HrcA regulon
Organism: Streptococcus thermophilus CNRZ1066
Source: RegPrecise 3
Regulator type: Transcription factor
Regulation mode: repressor
Size: 5 genes in 2 operons
Method: comparative genomics reconstruction; positions are relative to the first gene's start codon
Biological process: Heat shock response
Effector: Heat shock
Regulator family: HrcA
Regulator locus tag: str0118
Regulog: HrcA - Streptococcaceae

Regulated operons:
Operon hrcA-grpE-dnaK
  Sites: TTAGCACTCTTTCAAAAAGAGTGCTAA at -137 (score 8); TTAGCAGTCGTTGTACGAGAGTGCTAA at -49 (score 7.2)
  hrcA (str0118): Heat shock response transcriptional regulator HrcA, HrcA family
  grpE (str0119): Heat shock protein GrpE
  dnaK (str0120): Chaperone protein DnaK
Operon groS-groL
  Site: TTAGCAGTTGTCTATCGTGAGTGCTAA at -79 (score 6.4)
  groS (str0203): Heat shock protein 60 family co-chaperone GroES
  groL (str0204): Heat shock protein 60 family chaperone GroEL
